MNXR203369: reaction in the MetaNetX namespace

Reaction: 4-methoxyphenol + S-adenosyl-L-methionine = S-adenosyl-L-homocysteine + 1,4-dimethoxybenzene + H(+)
Mass and charge balanced.

The same reaction in each source database:
- Rhea 81483: 4-methoxyphenol + S-adenosyl-L-methionine = 1,4-dimethoxybenzene + S-adenosyl-L-homocysteine + H(+)
